FAUTEUX_SILICON_INFECTED-ERYSIPHE-CICHORACEARUM_DN
Arabidopsis thaliana, PlantGSEA

Down-regulated (1.5-fold change, p = 0.01) by silicon supply in Arabidopsis plants infected with Erysiphe cichoracearum (Table S1 PubmedID:17082308)

The role and essentiality of silicon (Si) in plant biology have been debated for >150 years despite numerous reports describing its beneficial properties. To obtain unique insights regarding the effect of Si on plants, we performed a complete transcriptome analysis of both control and powdery mildew-stressed Arabidopsis plants, with or without Si application, using a 44K microarray. Surprisingly, the expression of all but two genes was unaffected by Si in control plants, a result contradicting reports of a possible direct effect of Si as a fertilizer. In contrast, inoculation of plants, treated or not with Si, altered the expression of a set of nearly 4,000 genes. After functional categorization, many of the up-regulated genes were defense-related, whereas a large proportion of down-regulated genes were involved in primary metabolism. Regulated defense genes included R genes, stress-related transcription factors, genes involved in signal transduction, the biosynthesis of stress hormones (SA, JA, ethylene), and the metabolism of reactive oxygen species. In inoculated plants treated with Si, the magnitude of down-regulation was attenuated by >25%, an indication of stress alleviation. Our results demonstrate that Si treatment had no effect on the metabolism of unstressed plants, suggesting a nonessential role for the element but that it has beneficial properties attribuTable to modulation of a more efficient response to pathogen stress.

Authors: Liming Lai and Xijin Ge
Collection: Literature

Genes (27):
ABCA9, AIG1, AT1G24807, AT1G49230, AT1G60730, AT1G77960, AT1G80510, AT2G02515, AT2G07671, AT2G07751, AT2G17705, AT3G18250, AT3G52520, AT3G55790, AT4G05430, AT4G10860, AT4G29100, AT5G01150, AT5G13830, AT5G38550, AT5G41890, BGLU46, LAC7, MYB9, nad4,
SCPL19, SWEET2
